A biochemical reaction

Equation
(3R)-Citramalyl-CoA <=> Acetyl-CoA + Pyruvate

Compounds
Pyruvate (C00022, C3H4O3)
Acetyl-CoA (C00024, C23H38N7O17P3S)
(3R)-Citramalyl-CoA (C20746, C26H42N7O20P3S)

Substrate-product pairs
Acetyl-CoA / (3R)-Citramalyl-CoA (RC00502)
Pyruvate / (3R)-Citramalyl-CoA (RC01205)

This reaction is (3R)-citramalyl-CoA pyruvate-lyase (acetyl-CoA-forming).
KEGG reaction R10674

Enzymes
(R)-citramalyl-CoA lyase (EC 4.1.3.46)

Orthologs
(R)-citramalyl-CoA lyase (ccl, K18314)

Cross-references
RHEA: 38278
